Organism: Homo sapiens

Receptors in cell-cell communication lists:
- ICAM4 (Intercellular adhesion molecule 4): listed by Baccin 2019 (via LIANA)

Ligand: ITGA2B+ITGB3